One subsystem of iAT_PLT_636, a genome-scale metabolic model of Homo sapiens: 17 reactions and 19 genes.

1. Methyglyoxylate synthase 2 (from g3p)
   Glyceraldehyde 3-phosphate -> Methylglyoxal + Phosphate  (cytosol)

2. Aldose reductase (methylglyoxal), EC 1.1.1.-
   H+ + Methylglyoxal + NADPH -> Acetol cytosol + NADP+  (cytosol)
   Genes: AKR1A1 or AKR7A2 or AKR1B1

3. Aldose reductase (acetol)
   Acetol cytosol + H+ + NADPH -> (S)-Propane-1,2-diol + NADP+  (cytosol)
   Genes: AKR1B1 or AKR7A2 or AKR1A1

4. Lacaldehyde reductase (S-propane-1,2-diol forming), EC 1.1.1.77
   (S)-Propane-1,2-diol + NAD+ -> H+ + L-Lactaldehyde + NADH  (cytosol)
   Genes: (ADH1C and ADH1A) or (ADH1B and ADH1A) or (ADH1B and ADH1C) or PTGR3 or ADH7 or ADH6 or ADH5 or ADH1B or ADH1C or ADH4 or ADH1A or ADHFE1

5. Lactaldehyde dehydrogenase, EC 1.2.1.22
   H2O + L-Lactaldehyde + NAD+ -> 2 H+ + L-Lactate + NADH  (cytosol)
   Genes: ALDH3A2 or ALDH1A1 or ALDH9A1

6. Lactoylglutathione lyase, EC 4.4.1.5
   Reduced glutathione + Methylglyoxal -> (R)-S-Lactoylglutathione  (cytosol)
   Genes: GLO1

7. Hydroxyacylglutathione hydrolase, EC 3.1.2.6
   H2O + (R)-S-Lactoylglutathione -> Reduced glutathione + H+ + D-Lactate  (cytosol)
   Genes: HAGH

8. D-lactate dehydrogenase, EC 1.1.1.28
   D-Lactate + NAD+ <-> H+ + NADH + Pyruvate  (cytosol)
   Genes: LDHD

9. D-Lactaldehyde:NAD+ 1-oxidoreductase, EC 1.1.1.79, 1.1.1.78
   H+ + Methylglyoxal + NADH -> D-Lactaldehyde + NAD+  (cytosol)
   Genes: AKR7A2

10. Propane-1,2-diol:NADP+ 1-oxidoreductase, EC 1.1.1
   H+ + D-Lactaldehyde + NADPH -> (R)-Propane-1,2-diol + NADP+  (cytosol)
   Genes: AKR1A1 or AKR7A2 or AKR1B1

11. Lacaldehyde reductase (R-propane-1,2-diol forming), EC 1.1.1.77
   H+ + D-Lactaldehyde + NADH <-> (R)-Propane-1,2-diol + NAD+  (cytosol)
   Genes: AKR7A2

12. Alcohol dehydrogenase (D-1,2-propanediol), EC 1.1.1.77
   (R)-Propane-1,2-diol + NAD+ <-> H+ + D-Lactaldehyde + NADH  (cytosol)
   Genes: (ADH1C and ADH1A) or (ADH1B and ADH1A) or (ADH1B and ADH1C) or PTGR3 or ADH7 or ADH6 or ADH5 or ADH1B or ADH1C or ADH4 or ADH1A or ADHFE1

13. Lactaldehyde dehydrogenase, EC 1.2.1.3, 1.2.1.23
   H2O + D-Lactaldehyde + NAD+ -> 2 H+ + D-Lactate + NADH  (cytosol)
   Genes: ALDH3A2 or ALDH1A1 or ALDH9A1

14. D-Lactaldehyde:NADP+ 1-oxidoreductase
   H+ + Methylglyoxal + NADPH -> D-Lactaldehyde + NADP+  (cytosol)
   Genes: AKR1A1 or AKR7A2 or AKR1B1

15. Methylglyoxal synthase, EC 4.2.3.3
   Dihydroxyacetone phosphate -> Methylglyoxal + Phosphate  (cytosol)

16. Malic enzyme  NADP   mitochondrial, EC 1.1.1.40
   L-Malate + NADP+ -> CO2 + NADPH + Pyruvate  (mitochondria)
   Genes: ME2

17. Malic enzyme  NAD   mitochondrial, EC 1.1.1.38, 1.1.1.39
   L-Malate + NAD+ -> CO2 + NADH + Pyruvate  (mitochondria)
   Genes: ME2

Genes: AKR1A1, AKR7A2, AKR1B1, HAGH, ADH1C, ADH1A, ADH1B, PTGR3, ADH7, ADH6, ADH5, ADH4, ADHFE1, ME2, GLO1, LDHD, ALDH3A2, ALDH1A1, ALDH9A1

Subsystem: Pyruvate Metabolism